OptFlux repository model iCM925: Benzoate degradation via hydroxylation
Organism: an organism that the file does not name
2 reactions and 5 genes.

1. 4 carboxymuconolactone decarboxylase, EC 4.1.1.44
   2c25dho → 5odhf2a + co2 + h  (cytoplasm)
   Genes: Cbei_2729 or Cbei_2372 or Cbei_1502 or Cbei_3752

2. ABHYDFLD
   5odhf2a + h2o ⇌ 3oxoadp + h  (cytoplasm)
   Genes: Cbei_3238

Genes: Cbei_3238, Cbei_2729, Cbei_2372, Cbei_1502, Cbei_3752